Transcription factor: SP1 (Sp1 transcription factor) (part 4 of 4)
Species: Homo sapiens
Database: OmniPath curated transcription factor targets

Targets, with the resources that list them, continued:
- PUS10: ENCODE-proximal
- PWWP2A (PWWP domain containing 2A): ENCODE-proximal
- PXMP4: ENCODE-proximal
- PYGL (glycogen phosphorylase L): ENCODE-distal
- RAB11B: ENCODE-proximal
- RAB36: ENCODE-proximal
- RAB3A: ENCODE-proximal
- RAB4B: ENCODE-proximal
- RAB5B: ENCODE-proximal
- RAD51AP2: ENCODE-proximal
- RAD51B (RAD51 paralog B): DoRothEA, ENCODE-proximal, ReMap
- RAI14: ENCODE-distal
- RANBP1 (RAN binding protein 1): ENCODE-proximal
- RAPGEFL1: ENCODE-distal
- RARA: CollecTRI, DoRothEA, DoRothEA-A, ExTRI, HTRI, HTRIdb, ReMap, RegNetwork, TFactS, TRED, TRRD, TRRUST; PMID 15831516, 16740727, 7585542, 9626663
- RASAL3: ENCODE-distal
- RASGRP3 (RAS guanyl releasing protein 3): ENCODE-distal
- RASSF1: CollecTRI, DoRothEA, ExTRI, TRRUST; PMID 15870267, 19450668
- RASSF4: ENCODE-distal
- RB1: CollecTRI, DoRothEA, DoRothEA-A, ExTRI, ORegAnno, PAZAR; PMID 12760745, 15618023, 1588949, 17384411, 18801742, 21465530, 7896792, 8007947
- RB1CC1: PAZAR; PMID 15618023
- RBM15: ENCODE-proximal
- RBM27: ENCODE-proximal
- RBM39: ENCODE-proximal
- RBM42: ENCODE-proximal
- RBPJ (recombination signal binding protein for immunoglobulin kappa J region): DoRothEA, ENCODE-proximal, ReMap
- RCL1: ENCODE-distal
- RDX: ENCODE-distal
- RECK: CollecTRI, DoRothEA, ExTRI, TRRUST; PMID 10454749, 14614450, 15093608, 16377629, 17828469, 22781396
- RECQL4: CollecTRI, DoRothEA, TRRUST; PMID 10552928, 15674334
- RECQL5: ENCODE-distal
- RELA: CollecTRI, DoRothEA, ExTRI, IntAct, RegNetwork, TRED, TRRUST; PMID 11964305, 20538607, 7636984, 8450395, 9151857
- RETN: CollecTRI, DoRothEA, ExTRI, NTNU.Curated, TRRUST; PMID 15338456, 15864531, 16876120, 18800626, 20360975, 23652833
- RFWD3: ENCODE-proximal
- RFX1: ENCODE-proximal
- RGN: CollecTRI, DoRothEA, ExTRI, TRRUST; PMID 21526343
- RHAG: ENCODE-distal
- RHD: ENCODE-distal
- RHOH: ENCODE-distal
- RHOXF2: ENCODE-distal
- RHOXF2B: ENCODE-distal
- RIF1: ENCODE-distal
- RIPOR3: ENCODE-distal
- RLIM: CollecTRI, ExTRI, SIGNOR; PMID 23650532
- RNF31: ENCODE-proximal
- RNF5: ENCODE-proximal
- RNLS: CollecTRI, DoRothEA, DoRothEA-A, IntAct, ORegAnno; PMID 25295465
- RORA (RAR related orphan receptor A): CollecTRI, DoRothEA, RegNetwork, TRED, TRRUST; PMID 14742449
- RPL13A (ribosomal protein L13a): ENCODE-distal
- RPN2 (ribophorin II): ENCODE-proximal
- RPS3A: CollecTRI, DoRothEA, ExTRI, RegNetwork, TRED, TRRUST; PMID 12463423
- RPS4X: ENCODE-distal
- RRBP1: ENCODE-proximal
- RSPH1: ENCODE-distal
- RSPH14: ENCODE-proximal
- RSPO2: ENCODE-proximal
- RTBDN: ENCODE-distal
- RTEL1: ENCODE-distal
- RTL10: ENCODE-proximal
- RUBCNL: ENCODE-distal
- RUMY2: ENCODE-proximal
- RUMY4: ENCODE-proximal
- RUNX3: ENCODE-distal
- RUVBL1: ENCODE-proximal
- SAMSN1 (SAM domain, SH3 domain and nuclear localization signals 1): ENCODE-distal
- SARNP: ENCODE-proximal
- SASH3: ENCODE-distal
- SBK1: ENCODE-distal
- SBSN: ENCODE-distal
- SCAND3 (SCAN domain containing 3): ENCODE-distal
- SCEL: ENCODE-distal
- SCNN1B: CollecTRI, DoRothEA, TRRUST; PMID 11934701
- SCT (secretin): CollecTRI, DoRothEA, DoRothEA-A, ExTRI, HTRI, HTRIdb, NTNU.Curated, TRRUST; PMID 15118068, 17875929
- SCTR: CollecTRI, DoRothEA, DoRothEA-A, ExTRI, GEREDB, HTRI, HTRIdb, TRRUST; PMID 14645499, 23168245
- SDF2L1: ENCODE-proximal
- SDR42E1: ENCODE-distal
- SEC16A: ENCODE-distal
- SELENOI: ENCODE-proximal
- SELENOV: ENCODE-proximal
- SEPHS2: ENCODE-proximal
- SEPTIN4: ORegAnno; PMID 25790304
- SERPINA1: CollecTRI, DoRothEA, ENCODE-distal, ExTRI, GEREDB, RegNetwork, TRED; PMID 11481261, 11967987, 19758310, 8557630, 9545340
- SERPINB1: CollecTRI, DoRothEA, ExTRI, HTRI, HTRIdb; PMID 10861849
- SERPINB10: ENCODE-distal
- SERPINB13: ENCODE-distal
- SERPINB2: DoRothEA, ENCODE-distal, RegNetwork, TRED
- SERPINB3: ENCODE-distal
- SERPINB5: CollecTRI, DoRothEA, ENCODE-distal, ExTRI, TRRUST; PMID 16304843, 17376297
- SERPINB7: ENCODE-distal
- SERPINE1: CollecTRI, DoRothEA, DoRothEA-A, ExTRI, HTRI, HTRIdb, RegNetwork, TFactS, TRED, TRRD, TRRUST; PMID 10880342, 11251188, 11423472, 12105191, 15039136, 15178441, 1634545, 17890327 and 3 more
- SERPINE2: CollecTRI, ENCODE-distal, ExTRI, NTNU.Curated; PMID 21436258, 8268720, 8764573
- SFPQ: ENCODE-proximal
- SFRP1: ENCODE-distal
- SFTPB: CollecTRI, DoRothEA, ExTRI, GEREDB, HTRI, HTRIdb, NTNU.Curated; PMID 10710519, 19096034, 20418387, 9006959
- SGCA: ENCODE-distal
- SGPL1: ARACNe-GTEx, CollecTRI, DoRothEA, TRRUST; PMID 21184844
- SGPP2: ENCODE-distal
- SHARPIN: ENCODE-proximal
- SHC1: ENCODE-proximal
- SHD: ENCODE-distal
- SHISA9: ENCODE-distal
- SHKBP1 (SH3KBP1 binding protein 1): ENCODE-proximal
- SHOX: ENCODE-distal
- SIGIRR: CollecTRI, DoRothEA, ExTRI, JASPAR, TRRUST; PMID 21077278, 24821721
- SIN3A: ARACNe-GTEx, CollecTRI, DoRothEA, ENCODE-proximal, ExTRI, ReMap; PMID 11477107
- SIRT1: CollecTRI, ExTRI, TRRUST; PMID 20160399, 23704280, 23843607
- SKA2: ENCODE-proximal
- SKP1: ENCODE-distal
- SKP2: CollecTRI, DoRothEA, DoRothEA-A, HTRI, HTRIdb, TRRUST; PMID 16883603, 16969077, 19329185
- SLC13A3: ENCODE-distal
- SLC13A4: CollecTRI, DoRothEA, ExTRI, NTNU.Curated, TRRUST; PMID 23485456
- SLC15A1: CollecTRI, DoRothEA, ExTRI, TRRUST; PMID 15905415, 16616718
- SLC16A14: ENCODE-distal
- SLC19A1: CollecTRI, DoRothEA, DoRothEA-A, HTRI, HTRIdb, SIGNOR, TRRUST; PMID 15652157
- SLC19A2 (solute carrier family 19 member 2): CollecTRI, DoRothEA, ExTRI, NTNU.Curated, TRRUST; PMID 12900388, 24525018
- SLC19A3: CollecTRI, DoRothEA, ExTRI, RegNetwork, SIGNOR, TRED, TRRUST; PMID 15217784, 23989004, 24525018
- SLC25A20: CollecTRI, DoRothEA, TRRUST; PMID 21130740
- SLC25A25: ENCODE-proximal
- SLC25A28: ENCODE-proximal
- SLC25A42: ENCODE-proximal
- SLC29A1: CollecTRI, DoRothEA, ExTRI, TRRUST; PMID 11027664, 18064606, 19193655
- SLC2A3: CollecTRI, DoRothEA, ExTRI, HTRI, HTRIdb; PMID 17920708
- SLC2A5: ENCODE-distal
- SLC31A1: CollecTRI, DoRothEA, ExTRI, TRRUST; PMID 18990686, 20159940, 21056687, 22172574, 24122978
- SLC35D4: DoRothEA, ENCODE-distal, ReMap
- SLC39A1: CollecTRI, DoRothEA, ExTRI, TRRUST; PMID 19026724
- SLC39A5: ENCODE-distal
- SLC39A6: ENCODE-proximal
- SLC39A8 (solute carrier family 39 member 8): CollecTRI, DoRothEA, TRRUST; PMID 18556457
- SLC3A2: CollecTRI, DoRothEA, ExTRI, GEREDB, ReMap, TRRUST; PMID 17023546
- SLC40A1: ENCODE-distal
- SLC45A2: ENCODE-distal
- SLC4A1 (solute carrier family 4 member 1 (Diego blood group)): ENCODE-distal
- SLC4A2: CollecTRI, DoRothEA, ExTRI, TRRUST; PMID 23121767
- SLC5A8: CollecTRI, DoRothEA, ExTRI, GEREDB, SIGNOR, TRRUST; PMID 20082847
- SLC6A3: CollecTRI, ExTRI, PAZAR; PMID 15816870
- SLC7A5: CollecTRI, DoRothEA, ReMap, TRRUST; PMID 17023546
- SLC7A5P2 (solute carrier family 7 member 5 pseudogene 2): ENCODE-proximal
- SLC9A2: CollecTRI, DoRothEA, DoRothEA-A, ExTRI, HTRI, HTRIdb, TFactS, TRRUST; PMID 11254504, 11287330, 17379926, 17561809
- SLC9A3 (solute carrier family 9 member A3): CollecTRI, DoRothEA, ExTRI, HTRI, HTRIdb, SIGNOR; PMID 11841999, 12464626, 16464174, 16760259, 17540780, 19064501, 19303862, 21600882
- SMAD4: CollecTRI, DoRothEA, DoRothEA-A, ORegAnno, RegNetwork, TRED; PMID 21421563
- SMARCA1: CollecTRI, DoRothEA, ExTRI, TRRUST; PMID 18243132, 23549828
- SMARCD2: ENCODE-proximal
- SMARCE1: ENCODE-distal
- SMPD1: CollecTRI, DoRothEA, DoRothEA-A, GEREDB, HTRI, HTRIdb, JASPAR, TRRUST; PMID 10224156
- SMYD3: ENCODE-distal
- SNAP25: CollecTRI, DoRothEA, ExTRI, JASPAR, TRRUST; PMID 18194215
- SNAP29: ENCODE-proximal
- SNAPC1: CollecTRI, DoRothEA, TRRUST; PMID 9644240
- SNRPN: CollecTRI, DoRothEA, ExTRI, TRRUST; PMID 16116039
- SNX20: ENCODE-distal
- SNX32: ENCODE-proximal
- SOCS1: CollecTRI, DoRothEA, ExTRI, GEREDB, HOCOMOCO, JASPAR, TRRUST; PMID 20644166
- SOCS2: ENCODE-distal
- SOD1: CollecTRI, DoRothEA, DoRothEA-A, ExTRI, HTRI, HTRIdb, NTNU.Curated, RegNetwork, SIGNOR, TFactS, TRED, TRRD, TRRUST; PMID 11724400, 18586551, 18608091, 21056687, 24946209, 8921911, 9867871
- SOD2: CollecTRI, DoRothEA, ExTRI, ReMap, SIGNOR, TFactS, TRRD, TRRUST; PMID 10669635, 11560779, 11853549, 11912921, 12083788, 12388080, 15706661, 15869407 and 8 more
- SOX3: CollecTRI, DoRothEA, ExTRI, GEREDB, NTNU.Curated, TRRUST; PMID 15656994, 19799567
- SOX9: CollecTRI, DoRothEA, ExTRI, NTNU.Curated, Pavlidis2021, TRRUST; PMID 17289023
- SP1: CollecTRI, DoRothEA, ENCODE-proximal, ExTRI, FANTOM4, NTNU.Curated, TFactS, TRRD; PMID 10329728, 10374837, 10669635, 10845904, 10847580, 10850422, 11118296, 11345900 and 68 more
- SP140: ENCODE-distal
- SP2: CollecTRI, ENCODE-proximal, ExTRI; PMID 18996436
- SP3: ARACNe-GTEx, CollecTRI, DoRothEA, DoRothEA-A, ExTRI, ORegAnno, PAZAR, TRRUST; PMID 10485470, 11432740, 11517158, 12509426, 12554796, 12888570, 14608051, 15118068 and 11 more
- SPARC: CollecTRI, DoRothEA, ExTRI, GEREDB, PAZAR; PMID 12821939, 20687958, 11042689, 12370830
- SPATC1L: ENCODE-proximal
- SPDL1: ENCODE-distal
- SPIB: ENCODE-distal
- SPN: CollecTRI, DoRothEA, DoRothEA-A, ENCODE-distal, ExTRI, HTRI, HTRIdb, RegNetwork, TRED, TRRUST; PMID 8055899, 9710633
- SPP1: CollecTRI, DoRothEA, ExTRI, RegNetwork, TRED, TRRUST; PMID 11126367, 17689681, 24240095
- SPRY2: CollecTRI, DoRothEA, ExTRI, NTNU.Curated, RegNetwork, TRED, TRRUST; PMID 14644509, 17599098
- SPSB3: ENCODE-proximal
- SPTLC2: ENCODE-proximal
- SQLE: ENCODE-proximal
- SQSTM1: CollecTRI, DoRothEA, ExTRI, ReMap, TRRUST; PMID 12736330, 17012241, 9762895
- SRC: CollecTRI, DoRothEA, ExTRI, ReMap, RegNetwork, TRED, TRRUST; PMID 10625617, 19112177
- SRCAP: ENCODE-distal
- SREBF1: CollecTRI, DoRothEA, ExTRI, FANTOM4, HOCOMOCO, NTNU.Curated, ReMap, TFactS, TRRUST; PMID 15330762, 15462672, 17449871, 18068676, 19716432, 20179320, 20971080, 21696544 and 2 more
- SREBF2: CollecTRI, ENCODE-proximal, ExTRI, NTNU.Curated; PMID 19808779
- SRL: ENCODE-distal
- SRPK2: ENCODE-distal
- SRRM1: ENCODE-distal
- SRY: CollecTRI, DoRothEA, ExTRI, TRRUST; PMID 9582429
- ST14 (ST14 transmembrane serine protease matriptase): ENCODE-distal
- ST3GAL1: DoRothEA, ENCODE-distal, ReMap
- ST6GAL1: CollecTRI, DoRothEA, ReMap, TRRUST; PMID 10814704
- ST6GALNAC1: ENCODE-distal
- ST6GALNAC2: ENCODE-distal
- ST8SIA2: ENCODE-distal
- STAG2: ENCODE-distal
- STAP1: ENCODE-distal
- STAR: CollecTRI, DoRothEA, ENCODE-distal, ExTRI, KEGG, RegNetwork, TFactS, TRED, TRRUST; PMID 10919277, 11111087, 11250933, 15129808
- STARD13: ENCODE-distal
- STARD3: CollecTRI, DoRothEA, ExTRI, GEREDB, RegNetwork, TRED, TRRUST; PMID 12802284
- STAT5A: ENCODE-distal
- STAT5B: ENCODE-distal
- STIP1: ENCODE-proximal
- STK11: CollecTRI, DoRothEA, DoRothEA-A, ExTRI, ORegAnno, TRRUST; PMID 22412893, 23995788
- STK40 (serine/threonine kinase 40): DoRothEA, ENCODE-proximal, ReMap
- STRIP2: ENCODE-distal
- STT3A: ENCODE-proximal
- STX5: ENCODE-proximal
- SULT2A1: ENCODE-distal
- SWSAP1 (SWIM-type zinc finger 7 associated protein 1): ENCODE-proximal
- SYP: CollecTRI, DoRothEA, ExTRI, TRRUST; PMID 12492469
- SYPL1: ENCODE-proximal
- TAF7: CollecTRI, DoRothEA, DoRothEA-A, ExTRI, GEREDB, HTRI, HTRIdb, RegNetwork, TRED, TRRUST; PMID 11340078, 12364593
- TAGLN: CollecTRI, ENCODE-distal, ExTRI, GEREDB; PMID 15486317
- TANGO2: ENCODE-proximal
- TARS2: ENCODE-proximal
- TBC1D10B: ENCODE-proximal
- TBX15: ENCODE-distal
- TBX21 (T-box transcription factor 21): CollecTRI, DoRothEA, TRRUST; PMID 17075044
- TBXA2R: CollecTRI, DoRothEA, DoRothEA-A, ExTRI, HTRI, HTRIdb, JASPAR, SIGNOR, TFactS, TRRD, TRRUST; PMID 12466967, 18698092, 19747485
- TCERG1: ENCODE-proximal
- TCN2: CollecTRI, DoRothEA, DoRothEA-A, ExTRI, GEREDB, HTRI, HTRIdb, RegNetwork, TRED, TRRUST; PMID 9632663, 9774437
- TDRKH: ENCODE-proximal
- TEDC1 (tubulin epsilon and delta complex 1): ENCODE-proximal
- TEPSIN: ENCODE-proximal
- TERF2: CollecTRI, DoRothEA, ExTRI, TRRUST; PMID 19783902
- TERT: CollecTRI, DoRothEA, DoRothEA-A, ExTRI, HTRI, HTRIdb, NTNU.Curated, RegNetwork, TFactS, TRED, TRRUST; PMID 10637317, 10778946, 11279234, 11342218, 11452025, 12019268, 12151407, 1236823 and 29 more
- TESK2: ENCODE-proximal
- TESPA1: ENCODE-distal
- TEX15: ENCODE-distal
- TF: CollecTRI, DoRothEA, TRRUST; PMID 8548503
- TFF1: CollecTRI, DoRothEA, ENCODE-distal, ExTRI, HTRI, HTRIdb; PMID 15541729, 15987735, 18543253
- TFPI2: CollecTRI, DoRothEA, ENCODE-distal, RegNetwork, TRED, TRRUST; PMID 12446683
- TGFA: CollecTRI, DoRothEA, DoRothEA-A, ExTRI, HTRI, HTRIdb, TFactS, TRRUST; PMID 10828826, 1501890, 15533438, 7936640
- TGFB1: CollecTRI, CytReg, DoRothEA, DoRothEA-A, ExTRI, NTNU.Curated, RegNetwork, SIGNOR, TRED, TRRUST; PMID 10212284, 10964912, 11054406, 11114293, 11278686, 12138160, 12186868, 12615726 and 13 more
- TGFBR2: CollecTRI, DoRothEA, ExTRI, TFactS, TRRD, TRRUST; PMID 10766860, 10982796, 11507078, 11687969, 12750289, 15647279, 15895377, 15905358 and 3 more
- TGM4: CollecTRI, DoRothEA, RegNetwork, TRED, TRRUST; PMID 10580145
- TH: CollecTRI, DoRothEA, ExTRI, TFactS, TRRUST; PMID 10842166, 12670703, 14651963, 20124442, 9751166
- THAP7: ENCODE-proximal
- THBD: CollecTRI, DoRothEA, DoRothEA-A, HTRI, HTRIdb, SIGNOR, TFactS, TRRD, TRRUST; PMID 11036068, 22406829
- THBS1: CollecTRI, ENCODE-distal, ExTRI, TFactS; PMID 24053448
- TICAM1 (TIR domain containing adaptor molecule 1): CollecTRI, DoRothEA, TRRUST; PMID 14960149
- TIMP1: CollecTRI, DoRothEA, DoRothEA-A, ExTRI, HTRI, HTRIdb, NTNU.Curated, RegNetwork, TFactS, TRED, TRRD, TRRUST; PMID 11348466, 11830330, 15048879, 16931573, 22415074, 9478976
- TIMP2 (TIMP metallopeptidase inhibitor 2): CollecTRI, DoRothEA, ExTRI, RegNetwork, TRED, TRRUST; PMID 10764764, 15691353, 16275157
- TIMP3: CollecTRI, DoRothEA, ExTRI, TRRUST; PMID 15468069, 17376651, 20056610
- TINAGL1: ENCODE-distal
- TINF2: CollecTRI, DoRothEA, ENCODE-proximal, ExTRI, RegNetwork, SIGNOR, TRED, TRRUST; PMID 21731707, 9399940
- TK1: CollecTRI, DoRothEA, GEREDB, TRRUST; PMID 10502302, 17192405
- TKTL1: ENCODE-distal
- TLCD3B: ENCODE-distal
- TLR1: ENCODE-distal
- TLR10: ENCODE-distal
- TLR2: CollecTRI, DoRothEA, ExTRI, TRRUST; PMID 11739511, 15345653, 18423053, 18583567
- TLR6: ENCODE-distal
- TLR7: ENCODE-distal
- TMEM119: ENCODE-distal
- TMEM126B: ENCODE-distal
- TMEM14C: ENCODE-proximal
- TMEM160: ENCODE-proximal
- TMEM233: ENCODE-distal
- TMEM53 (transmembrane protein 53): ENCODE-proximal
- TMEM60: ENCODE-proximal
- TMEM94 (transmembrane protein 94): ENCODE-proximal
- TMPO (thymopoietin): ARACNe-GTEx, CollecTRI, DoRothEA, ExTRI, TRRUST; PMID 19747485
- TNC: CollecTRI, DoRothEA, ExTRI, NTNU.Curated, SIGNOR, TRRUST; PMID 10618716, 15001984, 16245312
- TNF: CollecTRI, CytReg, DoRothEA, DoRothEA-A, ExTRI, GOA, HTRI, HTRIdb, NTNU.Curated, RegNetwork, TFactS, TRED, TRRD, TRRUST; PMID 10559188, 10688670, 10829018, 10913190, 11390427, 11500175, 12378384, 12509451 and 24 more
- TNFRSF10B (TNF receptor superfamily member 10b): CollecTRI, DoRothEA, ExTRI, RegNetwork, TRED, TRRUST; PMID 14561739, 15110170, 18097593, 20354117, 20515942
- TNFRSF13C: ENCODE-distal
- TNFRSF17: ENCODE-distal
- TNFRSF6B: ENCODE-distal
- TNFSF10: ARACNe-GTEx, CollecTRI, CytReg, DoRothEA, ExTRI, NTNU.Curated, TRRUST; PMID 17047073, 18701496, 20150555, 21603612, 22415975
- TNFSF14: CollecTRI, CytReg, DoRothEA, RegNetwork, TRED, TRRUST; PMID 12215452
- TNNI3: CollecTRI, DoRothEA, TRRUST; PMID 10652194
- TNRC6B: DoRothEA, ENCODE-proximal, ReMap
- TNS4: ENCODE-distal
- TNXB (tenascin XB): CollecTRI, DoRothEA, ExTRI, HTRI, HTRIdb, NTNU.Curated; PMID 10631113, 18588874
- TOM1L2: ENCODE-proximal
- TOMM40: ENCODE-proximal
- TOMM40L: ENCODE-proximal
- TOP2A: ENCODE-proximal
- TOP3B: ENCODE-proximal
- TP53AIP1: ENCODE-distal
- TP53BP2: ENCODE-distal
- TPCN1: ENCODE-proximal
- TPD52L2: ENCODE-proximal
- TPI1: CollecTRI, DoRothEA, DoRothEA-A, PAZAR, RegNetwork, TFactS, TRED, TRRD; PMID 12760745
- TPMT: CollecTRI, DoRothEA, DoRothEA-A, ExTRI, HTRI, HTRIdb, NTNU.Curated, TRRUST; PMID 20350137, 9780226
- TPRA1: ENCODE-proximal
- TPT1: ENCODE-distal
- TRAF2: ENCODE-proximal
- TRAF3: ENCODE-distal
- TRAFD1: ENCODE-proximal
- TRIM69: DoRothEA, ENCODE-distal, RegNetwork, TRED
- TRMT1L: ENCODE-distal
- TRMT2A (tRNA methyltransferase 2A): ENCODE-proximal
- TSPO (translocator protein): CollecTRI, ENCODE-distal, ExTRI; PMID 17402746, 21958735
- TTBK2: ENCODE-proximal
- TUBB4B: ENCODE-proximal
- TYK2 (tyrosine kinase 2): ENCODE-proximal
- TYMP: CollecTRI, DoRothEA, TRRUST; PMID 17805539
- TYMS: CollecTRI, DoRothEA, DoRothEA-A, ExTRI, HTRI, HTRIdb, NTNU.Curated, TRRUST; PMID 10875244, 11855856, 9218479
- UBAC1: ENCODE-distal
- UBALD2: ENCODE-proximal
- UBAP2L: ENCODE-distal
- UBC: CollecTRI, DoRothEA, DoRothEA-A, ENCODE-proximal, ExTRI, HTRI, HTRIdb, ReMap, TRRUST; PMID 11872750, 17409431, 19733223
- UBE2C (ubiquitin conjugating enzyme E2 C): ENCODE-proximal
- UBE2L3: DoRothEA, ENCODE-proximal, RegNetwork, TRED
- UBR4: ENCODE-distal
- UFD1: ENCODE-proximal
- UGCG: CollecTRI, DoRothEA, SIGNOR, TRRUST; PMID 15342415
- UGDH: CollecTRI, DoRothEA, DoRothEA-A, ExTRI, GEREDB, ORegAnno, PAZAR, TRRUST; PMID 12682078, 16002992, 18717819, 21576248
- UGP2: ENCODE-proximal
- UGT1A4 (UDP glucuronosyltransferase family 1 member A4): CollecTRI, DoRothEA, DoRothEA-A, ExTRI, GEREDB, HTRI, HTRIdb, SIGNOR, TRRUST; PMID 19546240
- UGT1A6: CollecTRI, DoRothEA, DoRothEA-A, ORegAnno, PAZAR; PMID 11544200, 15933209
- UGT2B15: CollecTRI, DoRothEA, TRRUST; PMID 20070244
- UGT8 (UDP glycosyltransferase 8): CollecTRI, DoRothEA, HTRI, HTRIdb, PAZAR, TFactS; PMID 15229398
- UNC45B: ENCODE-proximal
- UNG: CollecTRI, DoRothEA, ENCODE-proximal, RegNetwork, TFactS, TRED, TRRD
- UPK1B: CollecTRI, DoRothEA, HTRI, HTRIdb; PMID 16354592
- USF3: ENCODE-proximal
- USP20 (ubiquitin specific peptidase 20): ENCODE-distal
- USP3: DoRothEA, ENCODE-proximal, HOCOMOCO, ReMap
- USP5: ENCODE-proximal
- USP7: CollecTRI, DoRothEA, TRRUST; PMID 7642633
- UTRN (utrophin): CollecTRI, DoRothEA, ExTRI, ReMap, RegNetwork, TFactS, TRED, TRRD, TRRUST; PMID 10871758, 11237613, 11997063, 15172107
- UVRAG: ENCODE-proximal
- VAMP2 (vesicle associated membrane protein 2): CollecTRI, DoRothEA, DoRothEA-A, ExTRI, HTRI, HTRIdb, JASPAR, RegNetwork, TFactS, TRED, TRRD, TRRUST; PMID 8774732
- VAT1L: ENCODE-distal
- VCP: ENCODE-proximal
- VCX: ENCODE-distal
- VCX3B: ENCODE-distal
- VDR: CollecTRI, DoRothEA, ExTRI, FANTOM4, HOCOMOCO, TRRUST; PMID 10845704, 10919269, 15664452
- VEGFA: CollecTRI, DoRothEA, DoRothEA-A, ExTRI, HTRI, HTRIdb, NTNU.Curated, ORegAnno, PAZAR, RegNetwork, TFactS, TRED, TRRD, TRRUST; PMID 10581162, 10816575, 10910082, 11007955, 11040101, 11060301, 11191053, 11232768 and 53 more
- VIM: CollecTRI, DoRothEA, DoRothEA-A, ExTRI, GEREDB, PAZAR, RegNetwork, TRED, TRRUST; PMID 10777586, 12771217, 17663720, 22227038, 3419902
- VTN: ENCODE-proximal
- VWDE: ENCODE-distal
- WAS: CollecTRI, DoRothEA, TRRUST; PMID 10066431
- WBP1: ENCODE-proximal
- WDR74: ENCODE-proximal
- WDR81: ENCODE-proximal
- WDTC1: ENCODE-distal
- WIF1: CollecTRI, DoRothEA, ExTRI, TRRUST; PMID 18701434
- WRN: CollecTRI, DoRothEA, TRRUST; PMID 11896071
- WT1: CollecTRI, DoRothEA, ExTRI, FANTOM4, RegNetwork, TFactS, TRED, TRRD, TRRUST; PMID 12683994, 18064385
- WWOX: ENCODE-distal, ENCODE-proximal
- XAB2: ENCODE-proximal
- XG: ENCODE-distal
- XIAP: ARACNe-GTEx, CollecTRI, DoRothEA, ExTRI, TRRUST; PMID 17121920
- XPC: CollecTRI, DoRothEA, ExTRI, TRRUST; PMID 19934262, 21507255
- XRCC3: ENCODE-proximal
- YAP1: ENCODE-distal
- YDJC: ENCODE-proximal
- YES1: ENCODE-distal
- YJU2 (YJU2 splicing factor homolog): ENCODE-proximal
- YPEL1: ENCODE-proximal
- YY1: CollecTRI, DoRothEA, ReMap, TRRUST; PMID 22553354
- ZBTB20: DoRothEA, ENCODE-proximal, ReMap
- ZBTB3: ENCODE-proximal
- ZBTB35: ENCODE-distal
- ZBTB5: ENCODE-proximal
- ZBTB7B: DoRothEA, ENCODE-proximal, ReMap
- ZC3H7A: ENCODE-distal
- ZCCHC7: ENCODE-distal
- ZFYVE21: ENCODE-proximal
- ZMYM2: ENCODE-proximal
- ZMYM5: ENCODE-proximal
- ZMYND8: DoRothEA, ENCODE-distal, ENCODE-proximal, ReMap
- ZNF143: ENCODE-proximal
- ZNF175: ENCODE-distal
- ZNF280A: ENCODE-proximal
- ZNF280B: ENCODE-proximal
- ZNF365: ENCODE-distal
- ZNF460 (zinc finger protein 460): ENCODE-distal
- ZNF555: ENCODE-proximal
- ZNF556: ENCODE-proximal
- ZNF564: ENCODE-proximal
- ZNF574: ENCODE-proximal
- ZNF587: ENCODE-distal
- ZNF595: ENCODE-distal, ENCODE-proximal
- ZNF687: ENCODE-proximal
- ZNF689 (zinc finger protein 689): ENCODE-proximal
- ZNF691: ENCODE-proximal
- ZNF718: ENCODE-proximal
- ZNF77: ENCODE-proximal
- ZNF774: ENCODE-proximal
- ZNF805: ENCODE-distal
- ZSWIM1: ENCODE-proximal
- ZSWIM3: ENCODE-proximal
- ZSWIM4: ENCODE-proximal
